Pathway: LOS core biosynthesis
Organism: Neisseria gonorrhoeae

Class: Bacterial outer membrane biogenesis

Member: ADP-L-glycero-D-manno-heptose-6-epimerase, gene hldD, UniProt Q51061, EC 5.1.3.20
  ADP-D-glycero-beta-D-manno-heptose = ADP-L-glycero-beta-D-manno-heptose [RHEA:17577]
  Cofactors: NADP(+)
